UGT1A5 (Homo sapiens): relations recorded in Recon X
Pathway Commons derived these pairs by rule from the database's reactions. Any PMIDs belong to those reactions, and may not test the pair.

UGT1A5 catalyses a step that follows the step catalysed by CYP26B1 [PMID 8295481, 10823918, 12091498]; EPHX1 [PMID 10933884]; SLC35D1 [PMID 1339448, 2229315, 2627761, 3090812, 3988241, 7263841 and 14 more]; STS [PMID 2765556, 3988241, 7263841, 8333863, 8767510, 11861502].
UGT1A5 controls consumption of 3,3',5-triiodo-L-thyronine [PMID 7263841, 8405382]; 3,3'-diiodo-L-thyronine [PMID 7263841]; 3,5-Diiodothyronine [PMID 3988241, 7263841, 8333863]; 9-cis-retinoate [PMID 8295481]; L-thyroxine [PMID 7263841, 8405382]; N-hydroxy-MeIQx [PMID 10537291]; UDP-alpha-D-glucuronate(3-) [PMID 1339448, 2229315, 2627761, 3090812, 3988241, 7263841 and 13 more]; isotretinoin [PMID 10702251].
UGT1A5 controls production of 10-Hydroxy-octadec-12Z-enoate-9-beta-D-glucuronide [PMID 10933884]; 12-Hydroxy-13-O-D-glucuronoside-octadec-9Z-enoate [PMID 10933884]; 12-O-D-Glucuronoside-13-hydroxyoctadec-9Z-enoate [PMID 10933884]; 4-Oxo-9-cis-retinoyl-beta-glucuronide [PMID 8295481]; 9-Hydroxy-10-O-D-glucuronoside-12Z-octadecenoate [PMID 10933884]; 9-cis-retinoyl-beta-D-glucuronide [PMID 8295481]; UDP(3-) [PMID 1339448, 2229315, 2627761, 3090812, 3988241, 7263841 and 11 more]; rac-4-Hydroxy-4-O-(beta-D-glucuronide)-all-trans-retinyl acetate [PMID 10702251]; rac-5,6-Epoxy-retinoyl-beta-D-glucuronide [PMID 10702251].